A compound

[Properties]
Formula: C16H15FO2
Exact mass: 258.1056
Mol weight: 258.29

[Classification]
Pesticides > Obsolete pesticides > Insecticides > Acaricides

This compound is Fluenetil.
KEGG compound C19031

[Cross-references]
CAS: 4301-50-2
PubChem: 124489703
